dtx1 (ZFIN:ZDB-GENE-130503-1)
Organism: Danio rerio
Type: Gene Ontology causal activity model

Annotated activities:
- dtx1 acts causally upstream of or within glial cell differentiation [PMID 23328254]
- dtx1 acts causally upstream of or within neurogenesis [PMID 23328254]